Organism: Mus musculus
Source: TRRUST v2
Content: regulatory links found by sentence-based text mining and checked by hand

Activated targets (2):
- Fam89b (family with sequence similarity 89, member B): PMID 8380466, 9056636
- Gabra6 (gamma-aminobutyric acid type A receptor subunit alpha 6): PMID 15466411

Repressed targets (3):
- Gfap (glial fibrillary acidic protein): PMID 21690374
- Hgf (hepatocyte growth factor): PMID 10851080
- Slc2a4 (solute carrier family 2 (facilitated glucose transporter), member 4): PMID 10212282

Transcription factor: Nfia (nuclear factor I/A)
